all-trans-4-Oxoretinoic acid
KEGG compound C16678

Properties:
- Formula: C20H26O3
- Exact mass: 314.1882
- Mol weight: 314.42

Pathways:
- Retinol metabolism (map00830)
- Metabolic pathways (map01100)

Classification:
- Lipids > PR  Prenol lipids > PR01 Isoprenoids > PR0109 Retinoids

Cross-references:
- PubChem: 51091001
- ChEBI: 80656
- LIPIDMAPS: LMPR01090026
- NIKKAJI: J362.532J
